SUCROSE_DEGRADATION_III
Arabidopsis thaliana, PlantGSEA

sucrose degradation III

Collection: other

Genes (44):
SUS4, AT5G42740, CINV2, AT1G06730, ATBETAFRUCT4, INVH, AT5G51830, cwINV4, AT4G10260, PGM2, AT1G06020, HXK2, AT2G31390, HKL1, DRT101, ATBFRUCT1, USP, A/N-InvA, CINV1, GlcNAc1pUT2, FLN1, UGP2, A/N-InvB, SUS3, PGM,
PGM3, SUS6, FLN2, A/N-InvF, SUS5, A/N-InvC, SUS2, UGP1, ATHXK4, HXK1, AT1G66430, PGI1, AT3G59480, SUS1, HXK3, A/N-InvD, HKL3, AT1G06030, INV-E
